A drug

[Properties]
* Formula: C23H38O4
* Exact mass: 378.2770
* Mol weight: 378.54

[Efficacy]
* Oxytocic

[Targets]
* PTGER2

[Pathways of the targets]
* Neuroactive ligand-receptor interaction (hsa04080)

This drug is Meteneprost (USAN/INN).
KEGG drug D02726

[Classification]
* Target-based classification of drugs > G Protein-coupled receptors > Rhodopsin family > Prostaglandin > PTGER2

[Comment]
* Prostaglandin derivative

[Cross-references]
* CAS: 61263-35-2
* PubChem: 17396893
* LigandBox: D02726
* NIKKAJI: J18.321K
